BCL10-MALT1 complex

Organism: Homo sapiens

Subunits:
B-cell lymphoma/leukemia 10 (BCL10, UniProt O95999). Involved in adaptive immune response (PubMed:25365219). Promotes apoptosis, pro-caspase-9 maturation and activation of NF-kappa-B via NIK and IKK. May be an adapter protein between upstream TNFR1-TRADD-RIP complex and the downstream NIK-IKK-IKAP complex. Is a substrate for MALT1 (PubMed:18264101).
Mucosa-associated lymphoid tissue lymphoma translocation protein 1 (MALT1, UniProt Q9UDY8), EC 3.4.22.-. Enhances BCL10-induced activation of NF-kappa-B. Involved in nuclear export of BCL10. Binds to TRAF6, inducing TRAF6 oligomerization and activation of its ligase activity. Has ubiquitin ligase activity. MALT1-dependent BCL10 cleavage plays an important role in T-cell antigen receptor-induced integrin adhesion.